MNXR162485: 3-Hydroxyacyl Coenzyme A Dehydrogenase

Reaction: NADH (MNXM10) + H(+) (MNXM1) + 3-Oxo-Cis-8-Tetradecenoyl Coenzyme A (MNXM744490) = (3S)-3-Hydroxy-Cis-8-Tetradecenoyl Coenzyme A (MNXM744488) + NAD(+) (MNXM8)
Mass and charge balanced.

The same reaction in each source database:
- BiGG RE3005M (3-Hydroxyacyl Coenzyme A Dehydrogenase): H+ + Nicotinamide adenine dinucleotide - reduced + 3-Oxo-Cis-8-Tetradecenoyl Coenzyme A = Nicotinamide adenine dinucleotide + (3S)-3-Hydroxy-Cis-8-Tetradecenoyl Coenzyme A
